Automatic matches of the figure's words to Homo sapiens gene names (unchecked): TGFB1, SMC3, SMC1A, STAG1, CDKN2A, RBL1, E2F4, TFDP1, SMAD2, SMAD4, GSK3B, ATM, MDM2, TTK, SKP1, SKP2, MYC, ZBTB17, RB1, TP53, BUB3, CDC27, CDC20, CHEK1, CDKN1A, GADD45A, SFN, BUB1, YWHAB, PCNA, CCNE2, CCND1, CCNH, CCNA2, CDK2, CDK1, CCNB1, CDK4, CDK7, PLK1, ABL1, CDC6, CDC45, HDAC1, ORC1, MCM2, E2F1, CDC7, DBF4, ORC2, ORC3, ORC4, ORC6, ORC5

Caption: Significantly enriched Cell Cycle pathway from genes with high DE prior probabilities. The red shaded blocks indicate genes with high prior probabilities
Paper: GEOlimma: differential expression analysis and feature selection using pre-existing microarray data. Liangqun Lu, et al. BMC Bioinformatics. 2021;22:44. PMC7860207, F2
Pathway figure: Significantly enriched Cell Cycle pathway from genes with high DE prior probabilities
